beta-D-glucose 6-phosphate ketol-isomerase
KEGG reaction R03321

Equation
beta-D-Glucose 6-phosphate <=> beta-D-Fructose 6-phosphate

Compounds
beta-D-Glucose 6-phosphate (C01172, C6H13O9P)
beta-D-Fructose 6-phosphate (C05345, C6H13O9P)

Substrate-product pairs
beta-D-Glucose 6-phosphate / beta-D-Fructose 6-phosphate (RC00376)

Enzymes
glucose-6-phosphate isomerase (EC 5.3.1.9)

Orthologs
glucose-6-phosphate isomerase (GPI, pgi, K01810): human GPI; budding yeast PGI1; Arabidopsis PGI1, AT5G42740; E. coli pgi
glucose-6-phosphate isomerase, archaeal (pgi1, K06859)
transaldolase / glucose-6-phosphate isomerase (tal-pgi, K13810)
glucose/mannose-6-phosphate isomerase (pgi-pmi, K15916)
